Category: Golgi apparatus
Organism: Homo sapiens
Source: TopDB, membrane

Members (28):
- ABO, ARSL, ATP2C1, ATP7A, ATP7B, B4GALT1, B4GALT7, BPNT2, CABP7, CALN1, CDH1, CHST2, FURIN, FUT7, FUT8, FUT9, FZD8, GALNT2, GOLM1, NDST1, SLC9A7, SORT1, ST3GAL1, ST3GAL2, ST6GAL1, SYNE1, TMEM165, UXS1